2,3,3',4,4',5-hexachlorobiphenyl
Phalacrocorax carbo, Comparative Toxicogenomics Database, MeSH C087667

2,3,3',4,4',5-hexachlorobiphenyl results in increased expression of mRNA:
- CYP1A4, CYP1A5 (PMID 16679348)
